Molecular pathway and network analysis of proteomics analysis of differentially expressed proteins in LTLT-Ca mammospheres and LTLT-Ca adherent cells
Quantitative Proteomic Profiling Identifies a Potential Novel Chaperone Marker in Resistant Breast Cancer. Karen M. Gallegos, et al. Front Oncol. 2021;11:540134. PMC7951058, F4

Molecular pathway and network analysis of proteomics analysis of differentially expressed proteins in LTLT-Ca mammospheres and LTLT-Ca adherent cells. The proteome data was uploaded into IPA software that determined a network view of predicted associations for midasin. The network nodes represent proteins, and solid lines indicated a direct relationship while dashed lines represent an indirect relationship between proteins.

Candidate Homo sapiens genes, from OCR of the figure and alias matching: ARPP19, NVL, SCRN1, SRP54, SCFD1, GSPT1, CARHSP1, PELP1, CSTB, FARSA, CPPED1, GORAB, TIMM44, USP30, SLC44A2, TOMM20, TOMM7
